The mechanisms that contributes to nonvibrational MSC stimulation illustrating that respiration is linked to ROS and inflammation balancing responses and MAPK signaling to drive osteogenesis
Nanovibrational Stimulation of Mesenchymal Stem Cells Induces Therapeutic Reactive Oxygen Species and Inflammation for Three-Dimensional Bone Tissue Engineering. Wich Orapiriyakul, et al. ACS Nano. 2020 Aug 25;14(8):10027-10044. PMC7458485, F8

A model of the mechanisms that contributes to nonvibrational MSC stimulation illustrating that respiration is linked to ROS and inflammation balancing responses and MAPK signaling to drive osteogenesis. Abbreviations: AMPK = AMP-activated protein kinase, AKT = protein kinase B (PKB), BCL2 = B-cell lymphoma 2, C-Wnt = canonical Wnt, COX = cyclooxygenase, FOXO = forkhead box class O, JAK = Janus kinases, LOX = lipoxygenase, mTOR = mammalian target of rapamycin, NADPH oxidase = nicotinamide adenine dinucleotide phosphate oxidase, NC-Ca2+ = noncanonical Wnt/calcium pathway, NC-PCP = noncanonical planar cell polarity pathway, NOS = nitric oxide synthase, OXPHOS = oxidative phosphorylation, PKC = protein kinase C, pOSX = phosphorylated osterix, pSTAT3 = signal transducer and activator of transcription protein 3, RANKL = receptor activator of nuclear factor kappa-B ligand, SMAD1/5 = small mothers against decapentaplegic homologue 1/5, and Wnt5a = wingless-related integration site. Line description, red line; expected high-level expression, orange line; expected low-level expression, blue line; phenotype expression, solid line; predicted pathways, dotted line; theoretical pathways.
